Reaction catalysed:
- N-methyl-L-alanine + NADP(+) + H2O = methylamine + pyruvate + NADPH + H(+)
Rhea reactions: N-methyl-L-alanine + NADP(+) + H2O = methylamine + pyruvate + NADPH + H(+) (RHEA:21768)

Swiss-Prot proteins (2 in 2 organisms):
- Pseudomonas putida (Arthrobacter siderocapsulatus): dpkA (Q5FB93)
- Pseudomonas syringae pv. tomato: dpkA (Q4U331)

This is EC 1.4.1.17, N-methylalanine dehydrogenase.
Class: Oxidoreductases (EC 1.-.-.-) > Acting on the CH-NH2 group of donors (EC 1.4.-.-) > With NAD(+) or NADP(+) as acceptor (EC 1.4.1.-)
